Cypt4 (MGI:MGI:1916573)
GO-CAM causal activity model. Organism: Mus musculus.

Annotated activities:
- Cypt4 has no recorded biological process [GO_REF:0000015]
- Cypt4 has no recorded molecular function [GO_REF:0000015]
Other statements:
- Cypt4 (located in nucleus (part of testis)) [PMID 17662146]